ctcf (ZFIN:ZDB-GENE-040624-5)
GO-CAM causal activity model. Organism: Danio rerio.

Annotated activities:
- ctcf has chromatin binding [direct assay: PMID 24321385]
- ctcf acts causally upstream of or within regulation of gene expression [direct assay: PMID 24321385]
- ctcf acts causally upstream of or within regulation of transcription by RNA polymerase II [mutant phenotype: PMID 21556064]
- ctcf acts causally upstream of or within skeletal muscle tissue development [mutant phenotype: PMID 21288905]